L-isoleucinyl-[PCP domain within AprK NRPS] (cpd48793) in ModelSEED biochemistry

formula C20H38N4O9PR2S, charge 1; SMILES *[NH2+][C@@H](COP(=O)([O-])OCC(C)(C)[C@@H](O)C(=O)NCCC(=O)NCCSC(=O)[C@@H]([NH3+])[C@@H](C)CC)C(*)=O

MetaCyc Isoleucinyl-PCP-AprK

Formed in:
- ATP + L-Isoleucine + a holo-PCP domain within [AprK NRPS] <=> PPi + AMP + L-isoleucinyl-[PCP domain within AprK NRPS] (rxn58330)
Consumed in:
- S-Adenosyl-L-methionine + apratoxin intermediate-[PCPII domain within AprJ NRPS] + L-isoleucinyl-[PCP domain within AprK NRPS] <=> S-Adenosyl-homocysteine + 3 H+ + a holo-PCPII domain within [AprJ NRPS] + apratoxin intermediate-[PCP domain within AprK NRPS] (rxn57409)